Neurotransmitter Signaling Pathway (SBML model, repository sybila/biodivine-boolean-models)

Publication: PMID 17010384

Background A Boolean network is a simple computational model that may provide insight into the overall behavior of genetic networks and is represented by variables with two possible states (on/off), of the individual nodes/genes of the network. In this study, a Boolean network model has been used to simulate a molecular pathway between two neurotransmitter receptor, dopamine and glutamate receptor, systems in order to understand the consequence of using logic gate rules between nodes, which have two possible states (active and inactive). Results The dynamical properties of this Boolean network model of the biochemical pathway shows that, the pathway is stable and that, deletion/knockout of certain biologically important nodes cause significant perturbation to this network. The analysis clearly shows that in addition to the expected components dopamine and dopamine receptor 2 (DRD2), Ca2+ ions play a critical role in maintaining stability of the pathway. Conclusion So this method may be useful for the identification of potential genetic targets, whose loss of function in biochemical pathways may be responsible for disease onset. The molecular pathway considered in this study has been implicated with a complex disorder like schizophrenia, which has a complex multifactorial etiology.

Compartments: cytosol

Species
- Dopamine: symbol S_1; initial 0; levels 0-1. PubChem ID: CID 681
- Protein_Phosphatase_1: symbol S_2; initial 0; levels 0-1. Each protein phosphatase 1 molecule consists of a catalytic subunit and one or several regulatory subunits. Isoforms of the catalytic subunit
- Packaging_Proteins: symbol S_3; initial 0; levels 0-1
- Tryosine_hydroxylase: symbol S_4; initial 0; levels 0-1. Tyrosine 3-monooxygenase, UniProt ID: P07101
- Glutamate_Receptor: symbol S_5; initial 0; levels 0-1. Glutamate Receptor 1 UniProt ID: P42261
- Calcineurin: symbol S_6; initial 0; levels 0-1. Heterodimer composed of one catalytic subunit and one regulatory subunit. There are three isoforms of the catalytic subunit:
- Dopamine_Receptor_2: symbol S_7; initial 0; levels 0-1. D(2) dopamine receptor UniProt ID: P14416
- Protein_Kinase_A: symbol S_8; initial 0; levels 0-1. Holoenzyme consisting of a regulatory subunit dimer and a catalytic subunit bound to each regulatory subunit. Isoforms of the catalytic subunits:
- Exocytosis: symbol S_9; initial 0; levels 0-1. A form of active and bulk transport that enables cells to expell molecules, such as neurotransmitters, out of the cell.
- Glutamate: symbol S_10; initial 0; levels 0-1. PubChem ID: CID 23672308
- COMT: symbol S_11; initial 0; levels 0-1. COMT protein UniProt ID: Q9BWC7
- Dopamine_Receptor_1: symbol S_12; initial 0; levels 0-1. UniProt ID: P21728 D(1A) domaine receptor
- Phospholipase_C: symbol S_13; initial 0; levels 0-1. Membrane Associated: Phospholipase A2, membrane associated, UniProt ID: P14555 or cytosolic: Cytosolic phospholipase A2,
- Calcium: symbol S_14; initial 0; levels 0-1. Calcium Ion PubChem ID: CID 271
- DARPP32: symbol S_15; initial 0; levels 0-1. Protein phosphatase 1 regulatory subunit 1B UniProt ID:Q9UD71
- Adenylate_cyclase: symbol S_16; initial 0; levels 0-1. Adenylate cyclase type 9 UnitProt ID: O60503

Logical rules
- Dopamine: level 1 if S_4 = 1 and not (S_11 = 1); otherwise 0
   inputs: Tryosine_hydroxylase (activates), COMT (inhibits)
   Tyrosine hydroxylase up-regulates dopamine, and COMT down-regulates dopamine. Tyrosine hydroxylase and not COMT activates dopamine [1].
- Protein_Phosphatase_1: level 1 if not (S_15 = 1); otherwise 0
   inputs: DARPP32 (inhibits)
   DARPP32 inhibits protein phosphatase 1 [1].
- Packaging_Proteins: level 1 if S_5 = 1; otherwise 0
   inputs: Glutamate_Receptor (activates)
   Activation of glutamate receptor results in activation of the packaging proteins [1].
- Glutamate_Receptor: level 1 if S_8 = 1 and S_10 = 1 and not (S_2 = 1); otherwise 0
   inputs: Protein_Phosphatase_1 (inhibits), Protein_Kinase_A (activates), Glutamate (activates)
   The activation of glutamate receptor, needs the presence of both protein kinase A and the ligand, glutamate therefore, a ??AND?? gate between protein kinase A and glutamate, ??AND NOT?? protein phosphatase 1 [1].
- Calcineurin: level 1 if S_14 = 1; otherwise 0
   inputs: Calcium (activates)
   The intracellular calcium activates calcineurin [1,2].
- Dopamine_Receptor_2: level 1 if S_1 = 1; otherwise 0
   inputs: Dopamine (activates)
   Dopamine directly activates dopamine receptor 2 [1].
- Protein_Kinase_A: level 1 if S_16 = 1; otherwise 0
   inputs: Adenylate_cyclase (activates)
   Adenylate cyclase directly activates protein kinase A [1].
- Exocytosis: level 1 if S_3 = 1; otherwise 0
   inputs: Packaging_Proteins (activates)
   Presence of packaging proteins causes exocytosis [1].
- COMT: level 1 if S_1 = 1; otherwise 0
   inputs: Dopamine (activates)
   Dopamine directly activates COMT [1].
- Dopamine_Receptor_1: level 1 if S_1 = 1; otherwise 0
   inputs: Dopamine (activates)
   Dopamine directly activates dopamine receptor 1 [1].
- Phospholipase_C: level 1 if S_7 = 1; otherwise 0
   inputs: Dopamine_Receptor_2 (activates)
   The dopamine receptor 2 directly activates phospholipase C [1].
- Calcium: level 1 if S_13 = 1 or S_5 = 1; otherwise 0
   inputs: Phospholipase_C (activates), Glutamate_Receptor (activates)
   Calcium is activated by either phospholipase C or glutamate receptor [1].
- DARPP32: level 1 if S_8 = 1 and not (S_6 = 1); otherwise 0
   inputs: Protein_Kinase_A (activates), Calcineurin (inhibits)
   DARPP32 is activated by protein kinase A and not by calcineurin [1].
- Adenylate_cyclase: level 1 if S_12 = 1 and not (S_7 = 1); otherwise 0
   inputs: Dopamine_Receptor_2 (inhibits), Dopamine_Receptor_1 (activates)
   Adenylate cyclase is activated by dopamine receptor 1 and not by dopamine receptor 2 [1].